BioModels BIOMD0000000063: Galazzo1990_FermentationPathwayKinetics

Organism: Saccharomyces cerevisiae
Publication: doi:10.1016/0141-0229(90)90033-M
Annotated as: Reactome REACT_723, KEGG sce00010, GO:0019660, GO:0006096

This a model from the article:
Fermentation pathway kinetics and metabolic flux control in suspended and immobilized Saccharomyces cerevisiae
Jorge L. Galazzo and James E. Bailey Enzyme and Microbial TechnologyVolume 12, Issue 3, 1990, Pages 162-172.
DOI:10.1016/0141-0229(90)90033-M
Abstract:
Measurements of rates of glucose uptake and of glycerol and ethanol formation combined with knowledge of the metabolic pathways involved in S. cerevisiae were employed to obtain in vivo rates of reaction catalysed by pathway enzymes for suspended and alginate-entrapped cells at pH 4.5 and 5.5. Intracellular concentrations of substrates and effectors for most key pathway enzymes were estimated from in vivo phosphorus-31 nuclear magnetic resonance measurements. These data show the validity in vivo of kinetic models previously proposed for phosphofructokinase and pyruvate kinase based on in vitro studies. Kinetic representations of hexokinase, glycogen synthetase, and glyceraldehyde 3-phosphate dehydrogenase, which incorporate major regulatory properties of these enzymes, are all consistent with the in vivo data. This detailed model of pathway kinetics and these data on intracellular metabolite concentrations allow evaluation of flux-control coefficients for all key enzymes involved in glucose catabolism under the four different cell environments examined. This analysis indicates that alginate entrapment increases the glucose uptake rate and shifts the step most influencing ethanol production from glucose uptake to phosphofructokinase. The rate of ATP utilization in these nongrowing cells strongly limits ethanol production at pH 5.5 but is relatively insignificant at pH 4.5.
SBML level 2 code generated for the JWS Online project by Jacky Snoep using
PySCeS
Run this model online at http://jjj.biochem.sun.ac.za
To cite JWS Online please refer to: Olivier, B.G. and Snoep, J.L. (2004) Web-based modelling using JWS Online, Bioinformatics, 20:2143-2144
.
.
.
.
.
.
Biomodels Curation: The model reproduces Fig 2 of the paper. However, it appears that the figures are swapped, hence the plot for V/Vmax vs Glucose actually represnts V/Vmax vs ATP and the vice versa is true for the other figure. The rate of hexokinase reaction that is obtained upon simulation of the model is 17.24 mM/min, therefore V/Vmax has a value of 17.24/68.5=0.25. For steady state values of Glucose and ATP (0.038 and 1.213 mM respectively), the V/Vmax values correctly correspond to 0.25, if we were to assume that the figures are swapped.
BioModels Curation updated on 25th November 2010: Figure 3 of the reference publication has been reproduced and added as a curation figure for the model.

Compartments: Extracellular (size 1) GO:0005576; Cytoplasm (size 1) GO:0005737

Species
- Glucose inside the cell [Cytoplasm]: symbol Glci; initial 0.0345; CHEBI:17234; KEGG C00293
- ATP [Cytoplasm]: initial 1.19; CHEBI:15422; KEGG C00002
- Glucose 6-phosphate [Cytoplasm]: symbol G6P; initial 1.011; CHEBI:17665; KEGG C00668
- Fructose 1,6-phosphate [Cytoplasm]: symbol FDP; initial 9.144; CHEBI:16905; KEGG C00354
- Phosphoenol pyruvate [Cytoplasm]: symbol PEP; initial 0.0095; CHEBI:18021; KEGG C00074
- Glycerol [Cytoplasm]: symbol Gly; initial 0; fixed; CHEBI:17754; KEGG C00116
- Ethanol [Cytoplasm]: symbol EtOH; initial 0; fixed; CHEBI:16236; KEGG C00469
- Glycogen and Trehalose [Cytoplasm]: symbol Carbo; initial 0; fixed; CHEBI:28087; CHEBI:27082; KEGG C00182; KEGG C01083
- Glucose outside the cell [Extracellular]: symbol Glco; initial 1; fixed; CHEBI:17234; KEGG C00293

Reactions
1. Glucose in: Glucose outside the cell [Extracellular] <=> Glucose inside the cell [Cytoplasm]
   modifier: Glucose 6-phosphate [Cytoplasm] (lowers the rate)
   rate = cytoplasm * (Vm1 - Ki1G6P * G6P)
   with Vm1 = 19.7 mM per minute, Ki1G6P = 3.7 minute inverse
   Reactome REACT_2092, GO:0046323
2. Hexokinase: ATP [Cytoplasm] + Glucose inside the cell [Cytoplasm] <=> Glucose 6-phosphate [Cytoplasm]
   rate = cytoplasm * Vm2 / (1 + Km2Glc / Glci + Km2ATP / ATP + Ks2Glc * Km2ATP / (Glci * ATP))
   with Vm2 = 68.5 mM per minute, Km2Glc = 0.11 milliMolar, Km2ATP = 0.1 milliMolar, Ks2Glc = 0.0062 milliMolar
   Reactome REACT_1318, EC 2.7.1.2, KEGG R00299
3. Trehalose and Glycogen formation: ATP [Cytoplasm] + Glucose 6-phosphate [Cytoplasm] <=> Glycogen and Trehalose [Cytoplasm]
   rate = cytoplasm * 1.1 * Vm3 * G6P^n3 / (K3Gly^n3 + G6P^n3) / (1 + Km30 / 0.7 * (1 + Km3G6P / G6P))
   with Vm3 = 14.31 mM per minute, n3 = 8.25, K3Gly = 2 milliMolar, Km30 = 1 milliMolar, Km3G6P = 1.1 milliMolar
   Reactome REACT_1736, GO:0005978, GO:0005992
4. Phosphofructokinase: ATP [Cytoplasm] + Glucose 6-phosphate [Cytoplasm] <=> Fructose 1,6-phosphate [Cytoplasm]
   rate = cytoplasm * Vm4 * g4R * 0.3 * G6P / K4F6P * ATP / K4ATP * (1 + 0.3 * G6P / K4F6P + ATP / K4ATP + g4R * 0.3 * G6P / K4F6P * ATP / K4ATP) / ((1 + 0.3 * G6P / K4F6P + ATP / K4ATP + g4R * 0.3 * G6P / K4F6P * ATP / K4ATP)^2 + L40 * ((1 + c4AMP * (3 - ATP - 0.5 * (-ATP + (12 * ATP - 3 * ATP^2)^0.5)) / K4AMP) / (1 + (3 - ATP - 0.5 * (-ATP + (12 * ATP - 3 * ATP^2)^0.5)) / K4AMP))^2 * (1 + c4F6P * 0.3 * G6P / K4F6P + c4ATP * ATP / K4ATP + gT * c4F6P * 0.3 * G6P / K4F6P * c4ATP * ATP / K4ATP)^2)
   with Vm4 = 31.7 mM per minute, g4R = 10, K4F6P = 1 milliMolar, K4ATP = 0.06 milliMolar, L40 = 3342, c4AMP = 0.019, K4AMP = 0.025 milliMolar, c4F6P = 0.0005, c4ATP = 1, gT = 1
   Reactome REACT_736, Reactome REACT_1164, KEGG R00771, KEGG R00756
5. GAPD: Fructose 1,6-phosphate [Cytoplasm] <=> 2 ATP [Cytoplasm] + 2 Phosphoenol pyruvate [Cytoplasm]
   rate = cytoplasm * Vm5 / (1 + K5G3P / (0.01 * FDP) + (K5NAD / NAD + K5G3P * K5NAD / (NAD * 0.01 * FDP) + K5G3P * K5NAD * NADH / (NAD * 0.01 * FDP * K5NADH)) * (1 + 0.5 * (-ATP + (12 * ATP - 3 * ATP^2)^0.5) / K5ADP + (3 - ATP - 0.5 * (-ATP + (12 * ATP - 3 * ATP^2)^0.5)) / K5AMP + ATP / K5ATP))
   with Vm5 = 49.9 mM per minute, K5G3P = 0.0025 milliMolar, K5NAD = 0.18, NAD = 1.91939 milliMolar, NADH = 0.0806142 milliMolar, K5NADH = 0.0003 milliMolar, K5ADP = 1.5 milliMolar, K5AMP = 1.1 milliMolar, K5ATP = 2.5 milliMolar
   KEGG R00658, KEGG R01518, KEGG R01512, KEGG R01061, KEGG R01015, KEGG R01070, EC 2.7.2.3, EC 5.4.2.1
6. Pyruvate kinase: Phosphoenol pyruvate [Cytoplasm] <=> ATP [Cytoplasm] + Ethanol [Cytoplasm]
   modifier: Fructose 1,6-phosphate [Cytoplasm] (raises the rate)
   rate = cytoplasm * Vm6 * PEP / K6PEP * 0.5 * (-ATP + (12 * ATP - 3 * ATP^2)^0.5) / K6ADP * (g6R * (1 + PEP / K6PEP + 0.5 * (-ATP + (12 * ATP - 3 * ATP^2)^0.5) / K6ADP + g6R * PEP / K6PEP * 0.5 * (-ATP + (12 * ATP - 3 * ATP^2)^0.5) / K6ADP) + q6 * L60 * ((1 + c6FDP * FDP / K6FDP) / (1 + FDP / K6FDP))^2 * g6T * c6PEP * PEP / K6PEP * c6ADP * 0.5 * (-ATP + (12 * ATP - 3 * ATP^2)^0.5) / K6ADP * (1 + c6PEP * PEP / K6PEP + c6ADP * 0.5 * (-ATP + (12 * ATP - 3 * ATP^2)^0.5) / K6ADP + g6T * c6PEP * PEP / K6PEP * c6ADP * 0.5 * (-ATP + (12 * ATP - 3 * ATP^2)^0.5) / K6ADP)) / ((1 + 9.55 * 10^(-9) / h6) * ((1 + PEP / K6PEP + 0.5 * (-ATP + (12 * ATP - 3 * ATP^2)^0.5) / K6ADP + g6R * PEP / K6PEP * 0.5 * (-ATP + (12 * ATP - 3 * ATP^2)^0.5) / K6ADP)^2 + L60 * ((1 + c6FDP * FDP / K6FDP) / (1 + FDP / K6FDP))^2 * (1 + c6PEP * PEP / K6PEP + c6ADP * 0.5 * (-ATP + (12 * ATP - 3 * ATP^2)^0.5) / K6ADP + g6T * c6PEP * PEP / K6PEP * c6ADP * 0.5 * (-ATP + (12 * ATP - 3 * ATP^2)^0.5) / K6ADP)^2))
   with Vm6 = 3440 mM per minute, K6PEP = 0.00793966 milliMolar, K6ADP = 5 milliMolar, g6R = 0.1, q6 = 1, L60 = 164.084, c6FDP = 0.01, K6FDP = 0.2 milliMolar, g6T = 1, c6PEP = 0.000158793, c6ADP = 1, h6 = 1.14815e-07
   GO:0043458, EC 2.7.1.40
7. Glycerol synthesis: 0.5 Fructose 1,6-phosphate [Cytoplasm] <=> Glycerol [Cytoplasm]
   modifiers: Phosphoenol pyruvate [Cytoplasm] (raises the rate), ATP [Cytoplasm]
   rate = Vm7 * cytoplasm * PEP / K6PEP * 0.5 * (-ATP + (12 * ATP - 3 * ATP^2)^0.5) / K6ADP * (g6R * (1 + PEP / K6PEP + 0.5 * (-ATP + (12 * ATP - 3 * ATP^2)^0.5) / K6ADP + g6R * PEP / K6PEP * 0.5 * (-ATP + (12 * ATP - 3 * ATP^2)^0.5) / K6ADP) + q6 * L60 * ((1 + c6FDP * FDP / K6FDP) / (1 + FDP / K6FDP))^2 * g6T * c6PEP * PEP / K6PEP * c6ADP * 0.5 * (-ATP + (12 * ATP - 3 * ATP^2)^0.5) / K6ADP * (1 + c6PEP * PEP / K6PEP + c6ADP * 0.5 * (-ATP + (12 * ATP - 3 * ATP^2)^0.5) / K6ADP + g6T * c6PEP * PEP / K6PEP * c6ADP * 0.5 * (-ATP + (12 * ATP - 3 * ATP^2)^0.5) / K6ADP)) / ((1 + 9.55 * 10^(-9) / h6) * ((1 + PEP / K6PEP + 0.5 * (-ATP + (12 * ATP - 3 * ATP^2)^0.5) / K6ADP + g6R * PEP / K6PEP * 0.5 * (-ATP + (12 * ATP - 3 * ATP^2)^0.5) / K6ADP)^2 + L60 * ((1 + c6FDP * FDP / K6FDP) / (1 + FDP / K6FDP))^2 * (1 + c6PEP * PEP / K6PEP + c6ADP * 0.5 * (-ATP + (12 * ATP - 3 * ATP^2)^0.5) / K6ADP + g6T * c6PEP * PEP / K6PEP * c6ADP * 0.5 * (-ATP + (12 * ATP - 3 * ATP^2)^0.5) / K6ADP)^2))
   with Vm7 = 203 mM per minute, K6PEP = 0.00793966 milliMolar, K6ADP = 5 milliMolar, g6R = 0.1, q6 = 1, L60 = 164.084, c6FDP = 0.01, K6FDP = 0.2 milliMolar, g6T = 1, c6PEP = 0.000158793, c6ADP = 1, h6 = 1.14815e-07
   GO:0006114
8. ATPase: ATP [Cytoplasm] => (nothing)
   rate = cytoplasm * Vm8 * ATP
   with Vm8 = 25.1 minute inverse
   EC 3.6.1.3, GO:0016887

Rules and equations
- VappGly = parameter_4 * G6P^parameter_5 / (parameter_6^parameter_5 + G6P^parameter_5)
- VratioVmax = Vhk / (cytoplasm * parameter_7)

Parameters
parameter_4 (Trehalose and Glycogen formation_Vm3) = 14.31 mM per minute; parameter_5 (Trehalose and Glycogen formation_n3) = 8.25; parameter_6 (Trehalose and Glycogen formation_K3Gly) = 2 milliMolar; parameter_7 (Hexokinase_Vm2) = 68.5 mM per minute